Relations of Homo sapiens HAND1 in Comparative Toxicogenomics Database, through Pathway Commons
This database curates links between chemicals and genes. Its gene-to-gene pairs are inferred by rule, often only because both genes are linked to the same chemical, so the cited papers may not show a direct effect.

HAND1 has its expression controlled by NOG [PMID 27188386]; TP53 [PMID 15016801].
HAND1 is affected by 5-fluorouracil; N(alpha)-methyl-L-tryptophan [PMID 31054353]; S-(1,2-dichlorovinyl)-L-cysteine [PMID 35811015]; arsenite(3-) [PMID 23974009]; benzo[a]pyrene [PMID 27901495]; bis(2-ethylhexyl) phthalate [PMID 31163220]; bisphenol F [PMID 30951980, 33476716]; cadmium atom [PMID 36321828]; cytarabine [PMID 21198554]; dimethyl sulfoxide [PMID 22105179]; dorsomorphin [PMID 27188386]; doxorubicin [PMID 29803840]; entinostat [PMID 26272509, 27188386]; hydroquinone O-beta-D-glucopyranoside [PMID 17103032]; iron dichloride [PMID 35984750]; kojic acid [PMID 16595896]; lead(0) [PMID 37467947]; leflunomide [PMID 28988120]; lipopolysaccharide [PMID 35811015]; mercury dibromide [PMID 27188386]; methylisothiazolinone [PMID 31629900]; methylmercury chloride [PMID 23179753]; panobinostat [PMID 27188386]; phenylmercury acetate [PMID 27188386]; sodium arsenite [PMID 34032870].
HAND1 is affected by sunitinib [PMID 31533062]; trichloroethene [PMID 25847060, 33387578]; triclosan [PMID 30510588]; valproic acid [PMID 23527032, 24383497, 25979313, 26272509, 27188386].